meleagrin biosynthetic gene cluster (FunBGCs FBGC00366)

Organism: Penicillium rubens Wisconsin 54-1255
Core enzymes: NRPS, PT (DMATS)

Genes, in cluster order
- roqT (PCH_Pc21g15420; CAP96439.1; 539 aa, +): major facilitator superfamily transporter RoqT
- roqD (PCH_Pc21g15430; CAP96440.1; 422 aa, +): DMATS-type prenyltransferase RoqD
- roqN (PCH_Pc21g15440; CAP96441.1; 288 aa, -): methyltransferase RoqN
- roqO (PCH_Pc21g15450; CAP96442.1; 503 aa, +): cytochrome P450 monooxygenase RoqO
- roqM (PCH_Pc21g15460; CAP96443.1; 463 aa, -): FAD-dependent monooxygenase RoqM
- roqR (PCH_Pc21g15470; CAP96444.1; 510 aa, -): cytochrome P450 monooxygenase RoqR
- roqA (PCH_Pc21g15480; CAP96445.1; 2369 aa, +): nonribosomal peptide synthetase RoqA

References: PMID 23776469, doi:10.1371/journal.pone.0065328